L-glutamate degradation I

Source: MetaCyc pathway diagram

Processes:
1. glu + NAD+ + H2O <=> H+ + 2-oxoglutarate + ammonium + NADH
   catalysed by: glutamate dehydrogenase (NAD-dependent); YDL215C; GdhA; GdhA (needs or is activated by asp, his, cys, met, ala, gly, asn, leu, val, gln, trp, tyr, arg, phe, ile, ser, thr, lys) (inhibited by NADH, oxaloacetate, NADP+, 2-oxoglutarate, succinate, hydroxylamine, adipate, fumarate, glutarate, glu, (S)-malate); glutamate dehydrogenase

Identifier: GLUTAMATE-DEG1-PWY
